Reaction: a proteinogenic amino acid + DIPEPTIDES = TRIPEPTIDES + H2O
Not balanced or not checked.

The same reaction in each source database:
- ModelSEED: H2O + TRIPEPTIDES = Amino-Acids-20 + DIPEPTIDES

Names: aminotripeptidase; 3.4.11.4-RXN.c; alanine-phenylalanine-proline arylamidase; aminoexotripeptidase; imidoendopeptidase; lymphopeptidase; peptidase B; peptidase T; tripeptidase; tripeptide aminopeptidase
EC numbers: 3.4.11.4 (tripeptide aminopeptidase)
Source identifiers: ModelSEED rxn18035
MetaNetX MNXR174409
